Organism: Pseudomonas aeruginosa PAO1
Source: PAMDB

## Proteins
Ribulose-phosphate 3-epimerase (rpe, PA0607); Glucose-6-phosphate 1-dehydrogenase (zwf, PA3183); Transaldolase B (talB, PA2796); Ribose-5-phosphate isomerase A (rpiA, PA0330); probable glucose-6-phosphate dehydrogenase (PA5439)

## Metabolites
Hydrogen ion; Water; NADPH; NADP+; Carbon dioxide; D-erythrose 4-phosphate; D-glyceraldehyde 3-phosphate; D-xylulose 5-phosphate; D-ribulose 5-phosphate; D-gluconate 6-phosphate; β-D-glucose 6-phosphate; β-D-fructofuranose 6-phosphate; D-sedoheptulose 7-phosphate; 6-phospho D-glucono-1,5-lactone

Pathway: pentose phosphate pathway (PENTOSE-P-PWY)